p97-Ufd1-Npl4 complex
Rattus norvegicus, CORUM

Ufd1/Npl4 and p47 compete for p97 binding and form alternative complexes.

Functions: proteasome-mediated ubiquitin-dependent protein catabolic process; ubiquitin-dependent protein catabolic process; endoplasmic reticulum unfolded protein response; endoplasmic reticulum
Purification: pull down
Reference: PMID 11740563

Subunits (3):
- Nploc4 (NPL4 homolog, ubiquitin recognition factor): Nuclear protein localization protein 4 homolog
- Vcp (valosin-containing protein): Transitional endoplasmic reticulum ATPase
- Ufd1 (ubiquitin recognition factor in ER associated degradation 1): Ubiquitin fusion degradation protein 1 homolog
